Pathway figure: Exploration of Pattern Recognition Receptor Agonists as Candidate Adjuvants
Paper: Exploration of Pattern Recognition Receptor Agonists as Candidate Adjuvants. Guang Han Ong, et al. Front Cell Infect Microbiol. 2021;11:745016. PMC8526852, F1
Text mining of the figure suggests these Homo sapiens genes: IRF3, DES, MOS

Caption: Adjuvant candidates and their respective receptors. TLR4 and TLR5 are expressed on the cell surface, while TLR3, TLR4, TLR7, TLR8, and TLR9 are expressed in endosomes. TLR4, TLR5, TLR7, TLR8, and TLR9 initiate signaling through the MyD88 pathway to activate NF-κB, which induces the production of proinflammatory cytokines. Activated Syk elicits the production of proinflammatory cytokines through the NF-κB signaling pathway. RIG-1 and MDA-5 are intracellular nucleic acid sensors that induce both proinflammatory cytokines and type-1 interferons via MyD88 and IRF signaling pathways. cGAS produces cGAMP that activates the cGAS-stimulator STING located on the ER to induce production of proinflammatory cytokines through the NF-κB signaling pathway. Inflammasomes (AIM2, NLRP1, NLRP3, and NLRC4) cleave pro-caspase 1 into caspase 1 that subsequently cleaves pro-IL-1β, pro-IL-18, and Gasdermin D into their mature forms, respectively. N-terminal Gasdermin D oligomerizes to form pores, inducing pyroptosis. Blue text represents adjuvant candidates discussed in this review.
